Disease: Pancreatic lipase deficiency
KEGG disease H02330
Category: Inherited metabolic disorder

Congenital pancreatic lipase deficiency is a rare autosomal recessive exocrine pancreatic failure characterized by decreased absorption of dietary fat and greasy voluminous stools, but apparent normal development and an overall good state of health. It has been reported that PNLIP mutations are causative for the phenotype.

Genes:
  PNLIP (pancreatic lipase)

Pathways:
  Vitamin digestion and absorption (hsa04977)
  Pancreatic secretion (hsa04972)
  Glycerolipid metabolism (hsa00561)
  Fat digestion and absorption (hsa04975)

Classification:
  Human diseases in ICD-11 classification > 05 Endocrine, nutritional or metabolic diseases > Metabolic disorders > Disorders of metabolite absorption or transport > 5C62  Disorders of lipid absorption or transport

Cross-references:
  ICD-11: 5C62
  OMIM: 614338

References:
  Behar DM et al. Identification of a novel mutation in the PNLIP gene in two brothers with congenital pancreatic lipase deficiency. J Lipid Res 55:307-12 (2014) doi:10.1194/jlr.P041103
  Figarella C et al. Congenital pancreatic lipase deficiency. J Pediatr 96:412-6 (1980) PMID:6153713
